# Ckm (creatine kinase, M-type)

Organism: Rattus norvegicus
Source: PhosphoSitePlus regulatory sites

Modified sites with a known effect (1):
- S128 phosphorylation: LDPNYVLsSRVRTGR | function: activity, inhibited | PMID 18979206

Protein type: Amino Acid Metabolism - arginine and proline; EC 2.7.3.2; KINASE; Kinase, other
UniProt: P00564
